GPR119: pathway-derived functional interactions
Reactome functional interaction network. Organism: Homo sapiens.

GPR119 acts on [activation] GCG, GIP.
GPR119 is functionally linked, without direction, to [same reaction] FFAR1, FFAR4, GNAT3, GNB1, GNB3, GNG13, GRP, LEP.